RHEA:37727: (9Z)-hexadecenoyl-CoA + a 1-acyl-sn-glycero-3-phosphoethanolamine = 1-acyl-2-(9Z)-hexadecenoyl-sn-glycero-3-phosphoethanolamine + CoA

Left side:
- (9Z)-hexadecenoyl-CoA [palmitoleoyl-CoA(4−)]: CHEBI:61540; formula C37H60N7O17P3S, charge -4; SMILES CCCCCC/C=C\CCCCCCCC(=O)SCCNC(=O)CCNC(=O)[C@H](O)C(C)(C)COP(=O)([O-])OP(=O)([O-])OC[C@H]1O[C@@H](n2cnc3c(N)ncnc32)[C@H](O)[C@@H]1OP(=O)([O-])[O-]
- a 1-acyl-sn-glycero-3-phosphoethanolamine [1-acyl-sn-glycero-3-phosphoethanolamine zwitterion]: CHEBI:64381; formula C6H13NO7PR, charge 0; SMILES [1*]C(=O)OC[C@@H](O)COP(=O)([O-])OCC[NH3+]
Right side:
- 1-acyl-2-(9Z)-hexadecenoyl-sn-glycero-3-phosphoethanolamine [1-acyl-2-palmitoleoyl-sn-glycero-3-phosphoethanolamine zwitterion]: CHEBI:75239; formula C22H41NO8PR, charge 0; SMILES *C(=O)OC[C@H](COP(=O)([O-])OCC[NH3+])OC(=O)CCCCCCC/C=C\CCCCCC
- CoA [coenzyme A(4−)]: CHEBI:57287; formula C21H32N7O16P3S, charge -4; SMILES CC(C)(COP(=O)([O-])OP(=O)([O-])OC[C@H]1O[C@@H](n2cnc3c(N)ncnc32)[C@H](O)[C@@H]1OP(=O)([O-])[O-])[C@@H](O)C(=O)NCCC(=O)NCCS
Reaction SMILES (left to right): CCCCCC/C=C\CCCCCCCC(=O)SCCNC(=O)CCNC(=O)[C@H](O)C(C)(C)COP(=O)([O-])OP(=O)([O-])OC[C@H]1O[C@@H](N2C=NC3=C2N=CN=C3N)[C@H](O)[C@@H]1OP(=O)([O-])[O-].[1*]C(=O)OC[C@@H](O)COP(=O)([O-])OCC[NH3+]>>*C(=O)OC[C@H](COP(=O)([O-])OCC[NH3+])OC(=O)CCCCCCC/C=C\CCCCCC.CC(C)(COP(=O)([O-])OP(=O)([O-])OC[C@H]1O[C@@H](N2C=NC3=C2N=CN=C3N)[C@H](O)[C@@H]1OP(=O)([O-])[O-])[C@@H](O)C(=O)NCCC(=O)NCCS
Status: approved, chemically balanced.
Gene Ontology function: GO:0106262 1-acylglycerophosphoethanolamine O-acyltransferase activity
Specific form of: a 1-acyl-sn-glycero-3-phosphoethanolamine + an acyl-CoA = a 1,2-diacyl-sn-glycero-3-phosphoethanolamine + CoA (RHEA:32995)
General form of 1 reaction(s):
- 1-hexadecanoyl-sn-glycero-3-phosphoethanolamine + (9Z)-hexadecenoyl-CoA = 1-hexadecanoyl-2-(9Z)-hexadecenoyl-sn-glycero-3-phosphoethanolamine + CoA (RHEA:37419)

Literature: PMID:19864461
